Curated chemical-gene interactions, Comparative Toxicogenomics Database
Organism: Homo sapiens

Interactions in context:
- CYP2E1 results in increased metabolism of and results in increased susceptibility to the compound (PMID 22366341)

Compound: 4-bromostyrene (MeSH C519197)
